PDE7B (Homo sapiens): relations recorded in Comparative Toxicogenomics Database

PDE7B controls consumption of 3',5'-cyclic AMP [PMID 10618442, 10814504, 10872825]; testosterone enanthate [PMID 21383644].
PDE7B is affected by (-)-epigallocatechin 3-gallate [PMID 22079256]; 17beta-estradiol [PMID 25878060]; 2,2',5,5'-tetrachlorobiphenyl [PMID 36804509]; 3-isobutyl-1-methyl-7H-xanthine [PMID 10618442, 10814504, 10872825]; Aflatoxin B2 alpha [PMID 30157460]; Arsenic [PMID 25304211]; Arsenic Trioxide [PMID 26705709]; N(alpha)-methyl-L-tryptophan [PMID 31054353]; O-methyleugenol [PMID 32234424]; S-(1,2-dichlorovinyl)-L-cysteine [PMID 35811015]; Vinpocetine [PMID 10814504]; aflatoxin B1 [PMID 30157460]; amiodarone [PMID 19774075]; belinostat [PMID 27188386]; benzene [PMID 15929907]; benzo[a]pyrene [PMID 15034205, 27901495, 30157460, 32234424]; benzo[a]pyrene diol epoxide I [PMID 20382639]; benzo[e]pyrene [PMID 30157460]; bisphenol A [PMID 31601247]; butanal [PMID 26079696]; cisplatin [PMID 27392435]; coumarin [PMID 35688186]; crocidolite asbestos [PMID 29523930]; dipyridamole [PMID 10618442, 10814504, 10872825]; diuron [PMID 35967413].
PDE7B is affected by doxorubicin [PMID 29803840]; ethylparaben [PMID 37690743]; fulvestrant [PMID 31601247]; lead(0) [PMID 19921347]; lipopolysaccharide [PMID 35811015]; methapyrilene [PMID 30157460]; methotrexate [PMID 24449571]; nickel atom [PMID 25583101]; paracetamol [PMID 29067470]; perfluorononanoic acid [PMID 32588087]; potassium chromate [PMID 22079256]; sodium arsenite [PMID 29319823]; sulforaphane [PMID 31838189]; trichostatin A [PMID 27188386]; valproic acid [PMID 24383497]; zoledronic acid [PMID 24714768].